SPO75 (SGD:S000003928)
Organism: Saccharomyces cerevisiae S288C
Type: Gene Ontology causal activity model

Annotated activities:
- SPO75 has no recorded molecular function [no data found: GO_REF:0000015]
- SPO75 acts in ascospore wall assembly [mutant phenotype: PMID 15590821]
- SPO75 acts in ascospore formation [mutant phenotype: PMID 11470404]